iCstr1116FB23 (BioModels MODEL2304270004): Fatty acid elongation
Organism: Corynebacterium striatum
21 reactions and 7 genes.

- Acetyl-CoA + Octanoyl-CoA (n-C8:0CoA) <-> 3-Oxodecanoyl-CoA + Coenzyme A in the default. Acetyl-CoA C-acyltransferase (octanoyl-CoA) (r) (EC 2.3.1.16, 2.3.1.9), no gene assigned. Rhea 31087, 31088; KEGG R03778; MetaNetX MNXR95198.
- 3-Oxodecanoyl-CoA + H+ + Nicotinamide adenine dinucleotide - reduced <-> (S)-3-Hydroxydecanoyl-CoA + Nicotinamide adenine dinucleotide in the default. 3-hydroxyacyl-CoA dehydrogenase (3-oxodecanoyl-CoA) (EC 1.1.1.211, 1.1.1.35), encoded by I6I73_08315 or I6I73_04595. Rhea 31187, 31188; KEGG R04743; MetaNetX MNXR100545.
- (S)-3-Hydroxydecanoyl-CoA <-> Trans-Dec-2-enoyl-CoA + H2O in the default. 3-hydroxyacyl-CoA dehydratase (3-hydroxydecanoyl-CoA) (EC 4.2.1.17, 4.2.1.74), encoded by I6I73_08330 or I6I73_03365. Rhea 31191, 31192; KEGG R04744; MetaNetX MNXR97889.
- (S)-3-Hydroxydecanoyl-CoA + Nicotinamide adenine dinucleotide -> 3-Oxodecanoyl-CoA + H+ + Nicotinamide adenine dinucleotide - reduced in the default. 3-hydroxyacyl-CoA dehydrogenase (3-oxodecanoyl-CoA) (EC 1.1.1.211, 1.1.1.35), encoded by I6I73_03340. Rhea 31187, 31188; KEGG R04743; MetaNetX MNXR100545.
- Acetyl-CoA + Tetradecanoyl-CoA (n-C14:0CoA) <-> 3-Oxohexadecanoyl-CoA + Coenzyme A in the default. Acetyl-CoA C-acyltransferase (tetradecanoyl-CoA) (r) (EC 2.3.1.155, 2.3.1.16, 2.3.1.9), no gene assigned. Rhea 18161, 18162; KEGG R03991; MetaNetX MNXR95203.
- 3-Oxohexadecanoyl-CoA + H+ + Nicotinamide adenine dinucleotide - reduced <-> (S)-3-Hydroxyhexadecanoyl-CoA + Nicotinamide adenine dinucleotide in the default. 3-hydroxyacyl-CoA dehydrogenase (3-oxohexadecanoyl-CoA) (EC 1.1.1.211, 1.1.1.35), encoded by I6I73_08315 or I6I73_04595. Rhea 31159, 31160; KEGG R04737; MetaNetX MNXR100548.
- (S)-3-Hydroxyhexadecanoyl-CoA <-> H2O + Trans-Hexadec-2-enoyl-CoA in the default. 3-hydroxyacyl-CoA dehydratase (3-hydroxyhexadecanoyl-CoA) (EC 4.2.1.17, 4.2.1.74), encoded by I6I73_08330 or I6I73_03365. Rhea 31163, 31164; KEGG R04738; MetaNetX MNXR97892.
- (S)-3-Hydroxyhexadecanoyl-CoA + Nicotinamide adenine dinucleotide -> 3-Oxohexadecanoyl-CoA + H+ + Nicotinamide adenine dinucleotide - reduced in the default. 3-hydroxyacyl-CoA dehydrogenase (3-oxohexadecanoyl-CoA) (EC 1.1.1.211, 1.1.1.35), encoded by I6I73_03340. Rhea 31159, 31160; KEGG R04737; MetaNetX MNXR100548.
- H2O + Palmitoyl-CoA (n-C16:0CoA) -> Coenzyme A + H+ + Hexadecanoate (n-C16:0) in the default. Fatty-acid-CoA thioesterase (hexadecanoate) (EC 3.1.2.2, 3.1.2.22), encoded by I6I73_09765 or I6I73_00665. Rhea 16645, 16646; KEGG R01274; MetaNetX MNXR99131.
- (S)-3-Hydroxyhexanoyl-CoA <-> H2O + Trans-Hex-2-enoyl-CoA in the default. 3-hydroxyacyl-CoA dehydratase (3-hydroxyhexanoyl-CoA) (EC 4.2.1.17, 4.2.1.74), encoded by I6I73_08330 or I6I73_03365. Rhea 30547, 30548; KEGG R04749; MetaNetX MNXR97886.
- (S)-3-Hydroxyoctanoyl-CoA <-> H2O + Trans-Oct-2-enoyl-CoA in the default. 3-hydroxyacyl-CoA dehydratase (3-hydroxyoctanoyl-CoA) (EC 4.2.1.17, 4.2.1.74), encoded by I6I73_08330 or I6I73_03365. Rhea 31199, 31200; KEGG R04746; MetaNetX MNXR97888.
- (S)-3-Hydroxydodecanoyl-CoA <-> Trans-Dodec-2-enoyl-CoA + H2O in the default. 3-hydroxyacyl-CoA dehydratase (3-hydroxydodecanoyl-CoA) (EC 4.2.1.17, 4.2.1.74), encoded by I6I73_08330 or I6I73_03365. Rhea 31075, 31076; KEGG R04170; MetaNetX MNXR97890.
- (S)-3-Hydroxytetradecanoyl-CoA <-> H2O + Trans-Tetradec-2-enoyl-CoA in the default. 3-hydroxyacyl-CoA dehydratase (3-hydroxytetradecanoyl-CoA) (EC 4.2.1.17, 4.2.1.74), encoded by I6I73_08330 or I6I73_03365. Rhea 31171, 31172; KEGG R04740; MetaNetX MNXR97891.
- 3-Oxohexanoyl-CoA + H+ + Nicotinamide adenine dinucleotide - reduced <-> (S)-3-Hydroxyhexanoyl-CoA + Nicotinamide adenine dinucleotide in the default. 3-hydroxyacyl-CoA dehydrogenase (3-oxohexanoyl-CoA) (EC 1.1.1.211, 1.1.1.35), encoded by I6I73_08315 or I6I73_04595. Rhea 31143, 31144; KEGG R04748; MetaNetX MNXR100543.
- (S)-3-Hydroxyhexanoyl-CoA + Nicotinamide adenine dinucleotide -> 3-Oxohexanoyl-CoA + H+ + Nicotinamide adenine dinucleotide - reduced in the default. 3-hydroxyacyl-CoA dehydrogenase (3-oxohexanoyl-CoA) (EC 1.1.1.211, 1.1.1.35), encoded by I6I73_03340. Rhea 31143, 31144; KEGG R04748; MetaNetX MNXR100543.
- 3-Oxooctanoyl-CoA + H+ + Nicotinamide adenine dinucleotide - reduced <-> (S)-3-Hydroxyoctanoyl-CoA + Nicotinamide adenine dinucleotide in the default. 3-hydroxyacyl-CoA dehydrogenase (3-oxooctanoyl-CoA) (EC 1.1.1.211, 1.1.1.35), encoded by I6I73_08315 or I6I73_04595. Rhea 31195, 31196; KEGG R04745; MetaNetX MNXR100544.
- (S)-3-Hydroxyoctanoyl-CoA + Nicotinamide adenine dinucleotide -> 3-Oxooctanoyl-CoA + H+ + Nicotinamide adenine dinucleotide - reduced in the default. 3-hydroxyacyl-CoA dehydrogenase (3-oxooctanoyl-CoA) (EC 1.1.1.211, 1.1.1.35), encoded by I6I73_03340. Rhea 31195, 31196; KEGG R04745; MetaNetX MNXR100544.
- 3-Oxododecanoyl-CoA + H+ + Nicotinamide adenine dinucleotide - reduced <-> (S)-3-Hydroxydodecanoyl-CoA + Nicotinamide adenine dinucleotide in the default. 3-hydroxyacyl-CoA dehydrogenase (3-oxododecanoyl-CoA) (EC 1.1.1.211, 1.1.1.35), encoded by I6I73_08315 or I6I73_04595. Rhea 31179, 31180; KEGG R04741; MetaNetX MNXR100546.
- (S)-3-Hydroxydodecanoyl-CoA + Nicotinamide adenine dinucleotide -> 3-Oxododecanoyl-CoA + H+ + Nicotinamide adenine dinucleotide - reduced in the default. 3-hydroxyacyl-CoA dehydrogenase (3-oxododecanoyl-CoA) (EC 1.1.1.211, 1.1.1.35), encoded by I6I73_03340. Rhea 31179, 31180; KEGG R04741; MetaNetX MNXR100546.
- 3-Oxotetradecanoyl-CoA + H+ + Nicotinamide adenine dinucleotide - reduced <-> (S)-3-Hydroxytetradecanoyl-CoA + Nicotinamide adenine dinucleotide in the default. 3-hydroxyacyl-CoA dehydrogenase (3-oxotetradecanoyl-CoA) (EC 1.1.1.211, 1.1.1.35), encoded by I6I73_08315 or I6I73_04595. Rhea 31167, 31168; KEGG R04739; MetaNetX MNXR100547.
- (S)-3-Hydroxytetradecanoyl-CoA + Nicotinamide adenine dinucleotide -> 3-Oxotetradecanoyl-CoA + H+ + Nicotinamide adenine dinucleotide - reduced in the default. 3-hydroxyacyl-CoA dehydrogenase (3-oxotetradecanoyl-CoA) (EC 1.1.1.211, 1.1.1.35), encoded by I6I73_03340. Rhea 31167, 31168; KEGG R04739; MetaNetX MNXR100547.